N4bp1 (MGI:MGI:2136825)
GO-CAM causal activity model. Organism: Mus musculus.

Annotated activities:
- N4bp1 has protein binding; input Nedd4 [physical interaction: PMID 11717310]
Other statements:
- N4bp1 (located in nucleus) [direct assay: PMID 11717310]